One subsystem of Plata2010_P_falciparum_iTH366 (BioModels MODEL1007060000), a genome-scale metabolic model of Plasmodium falciparum: 1 reaction and 1 gene.

1. Propionate-CoA_ligase, EC 6.2.1.17
   ATP_C10H12N5O13P3 + CoA + Propionate n C30 => AMP_C10H12N5O7P + Propanoyl CoA + Diphosphate_HO7P2  (cytosol)
   Genes: PFF1350c

Subsystem: Others PropionateMetabolism